Hypermethioninemia (SMP0000341, PW000101)

Organism: Homo sapiens
Category: Metabolite Pathway / Disease

Summary:
Hypermethioninemia is a rare error of metabolism (IEM) which arises when there is a disfunction in the gene called AHCY. This gene is responsible for Adenosylhomocysteinase, an enzyme which takes S-adenosyl homocysteine as input, and produces homocysteine as its output. This outputted compound through the its respective pathway may be turned back into cysteine methionine. A dysfunctional defect Adenosylhomocysteinase can lead to the build of of these two compounds in the blood. Of particular interest is that individuals who are affected by hypermethioninemia present a wide spectrum of symptoms. This ranges anywhere from the complete absence of symptoms, to mental retardation, muscle weakness, liver problems, and unusual facial features.

Reactions and transport:
1. S-Adenosylmethionine => Carbon dioxide + S-Adenosylmethioninamine; catalysed by S-adenosylmethionine decarboxylase proenzyme (AMD1); EC 4.1.1.50; in Cytosol
2. S-Adenosylmethioninamine + Putrescine => 5'-Methylthioadenosine + Spermidine; catalysed by Spermidine synthase (SRM); EC 2.5.1.16; in Cytosol
3. Phosphate + 5'-Methylthioadenosine => 5-Methylthioribose 1-phosphate + L-Methionine; catalysed by S-methyl-5'-thioadenosine phosphorylase (MTAP); EC 2.4.2.28; in Cytosol
4. L-Methionine + oxidized thioredoxin => Methionine sulfoxide + reduced thioredoxin; catalysed by Methionine-R-sulfoxide reductase B2, mitochondrial (MSRB2); EC 1.8.4.-; in Mitochondrion
5. tRNA(Met) + Adenosine triphosphate + L-Methionine => Adenosine monophosphate + Pyrophosphate + L-Methionyl-tRNA(Met); catalysed by Methionine--tRNA ligase, cytoplasmic (MARS1); EC 6.1.1.10; in Cytosol
6. L-Methionyl-tRNA(Met) + 10-Formyltetrahydrofolate => Tetrahydrofolic acid + N-formylmethionyl-tRNA(fMet); in Cytosol
7. Tetrahydrofolic acid + L-Serine => Glycine + 5,10-Methylene-THF + Water; catalysed by Serine hydroxymethyltransferase, cytosolic (SHMT1); EC 2.1.2.1; in Cytosol
8. S-Adenosylmethionine + Glycine => S-Adenosylhomocysteine + Sarcosine; catalysed by DNA (cytosine-5)-methyltransferase 1 (DNMT1); EC 2.1.1.37; in Nucleus
9. NADH + 5,10-Methylene-THF => NAD + 5-Methyltetrahydrofolic acid; catalysed by Methylenetetrahydrofolate reductase (MTHFR); EC 1.5.1.20; in Cytosol
10. L-Methionine + oxidized thioredoxin => Methionine sulfoxide + reduced thioredoxin; catalysed by Methionine-R-sulfoxide reductase B3 (MSRB3); EC 1.8.4.-; in Mitochondrion
11. Oxygen + L-Methionine + Water => 2-Oxo-4-methylthiobutanoic acid + Ammonia + Hydrogen peroxide; catalysed by L-amino-acid oxidase (IL4I1); EC 1.4.3.2; in Cytosol
12. Adenosine triphosphate + L-Methionine + Water => Phosphate + Pyrophosphate + S-Adenosylmethionine; catalysed by S-adenosylmethionine synthase (MAT2B, MAT2A); EC 2.5.1.6; in Cytosol
13. L-Homoserine + L-Serine => L-Cystathionine + Water; catalysed by Cystathionine beta-synthase (CBS); EC 4.2.1.22; in Cytosol
14. L-Cystathionine => Homocysteine; catalysed by Betaine--homocysteine S-methyltransferase 1 (BHMT); EC 2.1.1.5; in Cytosol
15. L-Serine + Homocysteine => Water + L-Cystathionine; catalysed by Cystathionine beta-synthase (CBS); EC 4.2.1.22; in Cytosol
16. L-Cystathionine + Water => L-Cysteine + 2-Ketobutyric acid; catalysed by Cystathionine gamma-lyase (CTH); EC 4.4.1.1; in Cytosol
17. 5-Methyltetrahydrofolic acid + Homocysteine => Tetrahydrofolic acid + L-Methionine; in Cytosol
18. Choline + Acceptor => Reduced acceptor + Betaine; catalysed by Choline dehydrogenase, mitochondrial (CHDH); EC 1.1.99.1; in Mitochondrion
19. Betaine + Homocysteine => Dimethylglycine + L-Methionine; catalysed by Betaine--homocysteine S-methyltransferase 1 (BHMT); EC 2.1.1.5; in Cytosol
20. S-Adenosylhomocysteine + Water => Adenosine + Homocysteine; in Cytosol

Linked pathways:
Sulfate/Sulfite Metabolism (SMP0000041) via Homocysteine; Glycine and Serine Metabolism (SMP0000004) via L-Homoserine; Cysteine Metabolism (SMP0000013) via L-Cysteine

Proteins:
S-methyl-5'-thioadenosine phosphorylase (MTAP, Q13126); S-adenosylmethionine synthase isoform type-2 (MAT2A, P31153); Methionine--tRNA ligase, cytoplasmic (MARS1, P56192); Spermidine synthase (SRM, P19623); Cystathionine gamma-lyase (CTH, P32929); Betaine--homocysteine S-methyltransferase 1 (BHMT, Q93088); S-adenosylmethionine decarboxylase proenzyme (AMD1, P17707); L-amino-acid oxidase (IL4I1, Q96RQ9); Cystathionine beta-synthase (CBS, P35520); Serine hydroxymethyltransferase, cytosolic (SHMT1, P34896); DNA (cytosine-5)-methyltransferase 1 (DNMT1, P26358); Methionine adenosyltransferase 2 subunit beta (MAT2B, Q9NZL9); Methylenetetrahydrofolate reductase (MTHFR, P42898); Choline dehydrogenase, mitochondrial (CHDH, Q8NE62); Methionine-R-sulfoxide reductase B3 (MSRB3, Q8IXL7); Methionine-R-sulfoxide reductase B2, mitochondrial (MSRB2, Q9Y3D2)

Metabolites:
10-Formyltetrahydrofolate; 2-Ketobutyric acid; 2-Oxo-4-methylthiobutanoic acid; 5'-Methylthioadenosine; 5,10-Methylene-THF; 5-Methyltetrahydrofolic acid; 5-Methylthioribose 1-phosphate; Acceptor; Adenosine; Adenosine monophosphate; Adenosine triphosphate; Ammonia; Carbon dioxide; Choline; Dimethylglycine; Glycine; Homocysteine; Hydrogen peroxide; L-Cystathionine; L-Cysteine; L-Homoserine; L-Methionine; L-Serine; Methionine sulfoxide; NAD; NADH; Oxygen; Phosphate; Putrescine; Pyrophosphate; Reduced acceptor; S-Adenosylhomocysteine; S-Adenosylmethioninamine; S-Adenosylmethionine; Sarcosine; Spermidine; Tetrahydrofolic acid; Water; oxidized thioredoxin; reduced thioredoxin; Betaine

References:
PMID 1527987, PMID 9042912, PMID 1191305, PMID 7229751, PMID 27465642, PMID 8505317, PMID 9056951, PMID 14702039, PMID 9680386, PMID 8826441, PMID 8940272, PMID 8968737, PMID 8968735, PMID 9013615, PMID 12574942, PMID 1339280